Organism: Homo sapiens
Source: CollecTRI2 (part 5 of 7)
Regulator class: DNA-binding transcription factor
Content: signed links from curated resources and from text mining of abstracts (ExTRI2); counts in brackets are statements of an increase or a decrease

Activated targets, continued:
- SAA3P: ExTRI2 (2 up, 0 down); PMID 7959007
- SAMHD1: ExTRI2 (3 up, 0 down); PMID 37213666
- SAT1: ExTRI2 (5 up, 1 down); PMID 16637064, 16757480, 26796279, 16262603
- SCARB1: ExTRI2 (3 up, 1 down); PMID 12010990, 19268942, 25064633
- SCD: ExTRI2; PMID 16040962
- SCGB1A1: ExTRI2; PMID 12794158
- SCN10A: ExTRI2 (2 up, 0 down); PMID 29545351, 36232927
- SCN11A: ExTRI2; PMID 36232927
- SCNN1A: ExTRI2 (6 up, 1 down); PMID 12023897, 37095538, 31659629, 26385798, 37984305
- SCO2: ExTRI2; PMID 21968997
- SDC1: ExTRI2 (2 up, 1 down); PMID 16132527, 35033585, 35964630, 22064654, 37614234
- SDC2: ExTRI2 (4 up, 0 down); PMID 28031321, 31930596
- SDC4: ExTRI2 (8 up, 0 down); PMID 21949132, 16319082, 29101181, 10329676, 23576453, 18544535
- SDCBP: ExTRI2; PMID 25505176
- SELE (selectin E): ExTRI2 (192 up, 8 down); PMID 18613029, 9006914, 7692236, 25939768, 21659524, 7540991, 18199969, 25407919 and 187 more
- SELP: ExTRI2 (12 up, 0 down); PMID 20498830, 11457873, 7559449, 25675995, 9565103, 16565384, 4726835, 19542463 and 4 more
- SELPLG: ExTRI2 (2 up, 0 down); PMID 20014279, 36210579
- SEMA4A: ExTRI2 (2 up, 0 down); PMID 26303122, 30685700
- SEMA5B: ExTRI2; PMID 35727636
- SENP1: ExTRI2; PMID 21777808
- SENP2: ExTRI2 (2 up, 0 down); PMID 21777808
- SERPINA1: ExTRI2 (2 up, 0 down); PMID 7493948
- SERPINB1: ExTRI2 (3 up, 0 down); PMID 10861849
- SERPINB2: ExTRI2 (4 up, 0 down); PMID 36497110, 10469140, 19822660, 29900066
- SERPINB3: ExTRI2 (3 up, 0 down); PMID 33110054, 37503556
- SERPINB9: ExTRI2 (3 up, 0 down); PMID 12177049, 22167597
- SERPINE1: ExTRI2 (45 up, 7 down); PMID 12675842, 28321011, 16879222, 24500480, 22993319, 36358633, 25106729, 28848135 and 42 more
- SERPINE2: ExTRI2; PMID 16697375
- SERPINF1: ExTRI2 (2 up, 0 down); PMID 36555293, 29897812
- SERPINH1: ExTRI2; PMID 32645972
- SESN2: ExTRI2; PMID 34765085
- SFRP2: ExTRI2; PMID 26751775, 27110300
- SFTPA1: ExTRI2 (14 up, 0 down); PMID 15564781, 12040027, 16581766, 23031213, 25406276, 18079322, 21474333
- SFTPB: ExTRI2; PMID 11053014
- SGK1: ExTRI2; PMID 25200670, 15695387
- SH2D5: ExTRI2; PMID 30659097
- SHH: ExTRI2 (29 up, 0 down); PMID 16481354, 25495001, 22461522, 25990213, 18772349, 29329593, 16849549, 35805202 and 7 more
- SIPA1L1 (signal induced proliferation associated 1 like 1): ExTRI2; PMID 24133254
- SIRPA: ExTRI2 (2 up, 0 down); PMID 23515050, 30843336
- SIRT3: ExTRI2 (2 up, 0 down); PMID 28108513, 25404738
- SIRT6: ExTRI2; PMID 32926492
- SIX4: ExTRI2; PMID 33046796
- SKP2: ExTRI2, NTNU Curated; PMID 16902410, 22017545, 21526108
- SLC12A2: ExTRI2 (3 up, 1 down); PMID 35272484, 33628092, 28490320, 29658079
- SLC12A6: ExTRI2; PMID 24655550
- SLC13A2: ExTRI2; PMID 22465384
- SLC15A3: ExTRI2; PMID 29991810
- SLC16A1: ExTRI2 (6 up, 0 down); PMID 27880818, 17786924, 24853433, 22184616, 30189359, 21300765
- SLC16A3 (solute carrier family 16 member 3): ExTRI2 (4 up, 2 down); PMID 25406319, 28865453, 31711985, 23860378, 31271899, 29248131
- SLC17A5: ExTRI2; PMID 33542926
- SLC1A2: ExTRI2 (15 up, 7 down); PMID 21697367, 16573655, 18381653, 15660126, 24277080, 31582965, 21792905, 34310962 and 11 more
- SLC1A3: ExTRI2 (9 up, 1 down); PMID 18381653, 28812276, 26269591, 30771902, 24206109
- SLC20A1 (solute carrier family 20 member 1): ExTRI2 (3 up, 0 down); PMID 30755642, 19243600, 38139044
- SLC22A4: ExTRI2; PMID 17142562
- SLC23A2: ExTRI2 (5 up, 6 down); PMID 17643393, 22041898, 37246402, 37276798, 30285481, 19254685, 34285658, 19232538
- SLC25A1: ExTRI2 (2 up, 0 down); PMID 34831186, 34122722
- SLC25A27: ExTRI2 (2 up, 1 down); PMID 20385226, 22580300, 29315581, 23210978
- SLC25A6: ExTRI2; PMID 16930576
- SLC27A4: ExTRI2; PMID 28304381
- SLC2A1: ExTRI2 (27 up, 1 down); PMID 30847404, 36520801, 27187079, 28053105, 38044588, 37967739, 18249093, 29925918 and 14 more
- SLC2A3: ExTRI2 (7 up, 1 down); PMID 18391940, 23851016, 25578782, 23552737, 27187079, 21703319, 37134043
- SLC2A6: ExTRI2; PMID 32512041
- SLC38A2: ExTRI2; PMID 36209111
- SLC39A8 (solute carrier family 39 member 8): ExTRI2 (8 up, 0 down); PMID 22345571, 23403290, 34822840, 36328539, 28056086, 21462110
- SLC40A1: ExTRI2; PMID 20727382
- SLC43A2: ExTRI2; PMID 37268653
- SLC48A1: ExTRI2; PMID 30003828
- SLC51A: ExTRI2; PMID 26867564
- SLC51B (SLC51 subunit beta): ExTRI2; PMID 26867564
- SLC52A3: ExTRI2 (2 up, 0 down); PMID 29428966
- SLC5A2 (solute carrier family 5 member 2): ExTRI2 (5 up, 1 down); PMID 33387601, 33864813
- SLC5A3 (solute carrier family 5 member 3): ExTRI2; PMID 10794675, 9820807
- SLC5A5 (solute carrier family 5 member 5): ExTRI2 (3 up, 2 down); PMID 32049985, 30186235, 29407436, 23819433
- SLC6A8: ExTRI2; PMID 33990217
- SLC7A1: ExTRI2; PMID 19485892
- SLC7A11: ExTRI2 (5 up, 1 down); PMID 34987700, 37765018, 38056575, 11136724, 36829052, 32194376
- SLC7A5: ExTRI2 (7 up, 0 down); PMID 32867828, 17023546, 24038088, 36209111
- SLC8A1: ExTRI2 (5 up, 0 down); PMID 28813704, 22610174, 34131438, 23224876, 19164785, 21858195
- SLC9A3 (solute carrier family 9 member A3): ExTRI2; PMID 23034941
- SLCO3A1: ExTRI2 (2 up, 0 down); PMID 24945726, 34971708
- SLFN11: ExTRI2; PMID 37215993
- SLFN12: ExTRI2 (3 up, 0 down); PMID 17434208, 37215993
- SLTM: ExTRI2 (5 up, 0 down); PMID 33989707, 21464397, 25306394
- SLURP1: ExTRI2; PMID 28494644
- SMAD2: ExTRI2; PMID 31391207
- SMAD3: ExTRI2 (2 up, 0 down); PMID 23322721, 20520770
- SMAD7: ExTRI2 (14 up, 9 down); PMID 34560609, 18163503, 19266485, 22641218, 10839991, 26975619, 15033458, 10995749 and 9 more
- SMPD1: ExTRI2; PMID 17944019
- SMURF1: ExTRI2 (4 up, 1 down); PMID 26252093, 23690607, 23042144
- SMYD2: ExTRI2; PMID 29487338
- SNAI1: ExTRI2 (83 up, 2 down); PMID 34352281, 22057485, 27912767, 15286702, 17563753, 24115825, 35116330, 17665043 and 71 more
- SNAP23: ExTRI2; PMID 37086961
- SNCA: ExTRI2 (4 up, 2 down); PMID 30071596, 37199240, 28769786, 34508096, 34454938, 21417633
- SND1: ExTRI2 (4 up, 0 down); PMID 23160072, 26351803, 26323317
- SNHG14: ExTRI2; PMID 33505213
- SNHG16: ExTRI2; PMID 32436333
- SNORD14A: ExTRI2; PMID 34549982
- SNORD95: ExTRI2; PMID 11581383
- SOCS3: ExTRI2 (17 up, 7 down); PMID 27057692, 18989459, 23335796, 30093408, 27286706, 23386688, 36930690, 25642823 and 12 more
- SOD1: ExTRI2 (3 up, 2 down); PMID 15317858, 37759979, 23318928, 32555166, 32457070, 25996379
- SOD2: ExTRI2, GEREDB (13 up, 0 down); PMID 20649549, 16261162, 18723484, 28254546, 30053873, 35742868, 17604335, 28108513 and 1 more
- SOST: ExTRI2 (6 up, 0 down); PMID 24446199, 30735798, 29377313
- SOX10: ExTRI2; PMID 23392668
- SOX2: ExTRI2 (5 up, 0 down); PMID 32739873, 36184801, 34755264, 33576874, 28339079, 30606669
- SOX4: ExTRI2; PMID 30158589
- SOX8: ExTRI2; PMID 30877171
- SOX9: ExTRI2 (12 up, 6 down); PMID 27373423, 35327626, 19254740, 31919137, 34445544, 30915623, 20079164, 22428055 and 12 more
- SP110: ExTRI2; PMID 26590945
- SP3 (Sp3 transcription factor): ExTRI2; PMID 18053089
- SPATA19: ExTRI2; PMID 15139970
- SPHK1: ExTRI2; PMID 37533407, 31985036
- SPI1: ExTRI2; PMID 19966852
- SPINK1 (serine peptidase inhibitor Kazal type 1): ExTRI2; PMID 30333494
- SPP1: ExTRI2 (21 up, 3 down); PMID 21257959, 33279596, 18721209, 28075446, 36675807, 31632276, 17227585, 33047155 and 15 more
- SPRY1: ExTRI2 (2 up, 1 down); PMID 20813052, 29228449, 27533779, 23469214
- SPSB1: ExTRI2; PMID 37209006
- SPTLC2: ExTRI2 (2 up, 0 down); PMID 21167294
- SQSTM1 (sequestosome 1): ExTRI2 (13 up, 0 down); PMID 28222108, 29551587, 25199827, 37199240, 24683544, 32170061, 31819084, 10458914 and 7 more
- SRC: ExTRI2 (4 up, 0 down); PMID 28502904, 19926394, 32397672, 23220195, 30713566, 20129247
- SRD5A2: ExTRI2 (2 up, 0 down); PMID 27197599, 25700986
- SRF: ExTRI2; PMID 8670842, 10085083
- SRPK1: ExTRI2; PMID 34964567
- SRRT: ExTRI2 (2 up, 0 down); PMID 26404762
- SSR4: ExTRI2; PMID 29908722
- SSTR2: ExTRI2; PMID 33402692
- ST3GAL1: ExTRI2; PMID 21165949
- ST3GAL3: ExTRI2 (2 up, 0 down); PMID 22347453, 21165949
- ST3GAL6: ExTRI2; PMID 21165949
- ST8SIA1: ExTRI2 (4 up, 0 down); PMID 29698439, 23626833
- STAB2 (stabilin 2): ExTRI2 (2 up, 0 down); PMID 23530033, 28486620
- STAR: ExTRI2 (2 up, 0 down); PMID 33130150, 31992765
- STAT1: ExTRI2 (6 up, 1 down); PMID 15165826, 26834734, 12634403, 19723087, 16317104, 33658823, 15795279
- STAT2 (signal transducer and activator of transcription 2): ExTRI2 (2 up, 0 down); PMID 18981150
- STAT3: ExTRI2 (20 up, 5 down); PMID 28089769, 27128654, 31841993, 19728335, 23402362, 21467030, 20520770, 22586032 and 17 more
- STAT4: ExTRI2 (5 up, 0 down); PMID 17046972, 33371207, 7767238
- STAT5A: ExTRI2 (3 up, 0 down); PMID 12208876, 19090486, 10050877, 10959420, 24756903
- STAT5B: ExTRI2; PMID 20682794
- STAT6: ExTRI2; PMID 14530343, 19665768
- STC1: ExTRI2 (7 up, 0 down); PMID 18652825, 22493143, 27461417, 30187766, 26729791, 25816401, 37158903
- STIM1: ExTRI2 (14 up, 1 down); PMID 25016017, 22110130, 29807219, 23846758, 22682960, 30453283, 28624623, 33713955 and 3 more
- STK31: ExTRI2; PMID 25190507
- STK39: ExTRI2 (6 up, 0 down); PMID 19343169, 18787102, 35272484
- STMN1: ExTRI2; PMID 34190011
- STS: ExTRI2 (4 up, 0 down); PMID 33391484, 31903272, 31338007
- STX2: ExTRI2 (3 up, 0 down); PMID 29855462, 12164866
- SUCLG1: ExTRI2; PMID 15640523
- SULT1B1: ExTRI2 (3 up, 0 down); PMID 21415525
- SULT1E1: ExTRI2 (2 up, 0 down); PMID 26259151, 32158360
- SUMO4: NTNU Curated; PMID 19222990
- SUSD2: ExTRI2; PMID 25280001
- SVIL: ExTRI2 (2 up, 0 down); PMID 34480249
- SYK: ExTRI2 (5 up, 0 down); PMID 15501956, 31174059, 28502904, 10574981, 29574093, 30713566, 23220195
- SYT1: ExTRI2 (2 up, 0 down); PMID 37150983, 32555444
- SYT17 (synaptotagmin 17): ExTRI2; PMID 31296663
- SYTL1: ExTRI2 (3 up, 0 down); PMID 12137562
- SYTL4: ExTRI2 (2 up, 0 down); PMID 31930596
- TAB1: ExTRI2; PMID 32858184
- TAB2: ExTRI2; PMID 34331613, 25580008
- TAB3: ExTRI2 (6 up, 0 down); PMID 31938423, 36138344, 29156532, 24565101, 26747895, 33747285, 37203408, 25580008
- TAC4: ExTRI2; PMID 19081134
- TACR1: ExTRI2 (12 up, 0 down); PMID 12594338, 12734344, 15390113, 10688037, 20426532, 20007404
- TACSTD2: ExTRI2 (2 up, 0 down); PMID 33705682
- TAGLN2: ExTRI2; PMID 28821818
- TAL1: ExTRI2; PMID 18495761
- TANK: NTNU Curated; PMID 23771139
- TAP1: ExTRI2 (3 up, 0 down); PMID 18694960, 27650182, 7699330
- TAP2: ExTRI2; PMID 27650182, 18694960
- TARDBP: ExTRI2; PMID 35713704
- TAT (tyrosine aminotransferase): ExTRI2 (2 up, 0 down); PMID 28261165, 17376917
- TBC1D4: ExTRI2 (2 up, 0 down); PMID 31375681, 21987722
- TBK1: ExTRI2 (4 up, 0 down); PMID 19958770, 24368730, 34350600, 23396211
- TBX15: ExTRI2 (2 up, 0 down); PMID 27327083
- TBX19: ExTRI2; PMID 10554288
- TBXAS1: ExTRI2 (2 up, 0 down); PMID 24115277
- TCF12 (transcription factor 12): ExTRI2 (2 up, 0 down); PMID 23386606
- TCF4: ExTRI2; PMID 37185280
- TCN2: ExTRI2; PMID 16545917
- TDO2 (tryptophan 2,3-dioxygenase): ExTRI2; PMID 26363006
- TEC: NTNU Curated; PMID 19843184
- TERF1: ExTRI2; PMID 25890711
- TERF2IP: ExTRI2; PMID 20622870
- TERT: ExTRI2 (15 up, 1 down); PMID 26389665, 21236599, 26588470, 21106948, 23379415, 35385822, 18541630, 10970902 and 4 more
- TET3: ExTRI2; PMID 32894642
- TFAM: ExTRI2; PMID 20587593
- TFEC: ExTRI2; PMID 15908341
- TFPI2: ExTRI2 (2 up, 0 down); PMID 12757776, 21515313
- TFRC: ExTRI2 (3 up, 0 down); PMID 18519569, 9747720, 35625673, 27384479, 23764397
- TG: ExTRI2 (2 up, 0 down); PMID 30186235, 29407436
- TGFA: ExTRI2 (12 up, 1 down); PMID 29441940, 28166193, 16581947, 26797516, 36343453
- TGFB1: ExTRI2 (89 up, 10 down); PMID 31391207, 15925386, 23266891, 29253845, 19502793, 15833861, 19014341, 16565440 and 86 more
- TGFB1I1 (transforming growth factor beta 1 induced transcript 1): ExTRI2; PMID 31797546
- TGFB2: ExTRI2 (2 up, 1 down); PMID 31217334, 31608440, 17039268
- TGM1: ExTRI2 (5 up, 0 down); PMID 33841016, 26305102, 30317634
- TGM2: ExTRI2 (18 up, 0 down); PMID 22493284, 16273541, 23224146, 21156794, 9486175, 28754668, 18594946, 18374307 and 6 more
- TH: ExTRI2 (3 up, 0 down); PMID 36692417
- THBS1 (thrombospondin 1): ExTRI2 (4 up, 2 down); PMID 25501558, 23933487, 25313537, 19414528, 25963668, 22223149, 33414684
- THEM4: ExTRI2 (2 up, 0 down); PMID 24771044
- THOC1: ExTRI2; PMID 36330949, 22952718
- TIAM1: ExTRI2; PMID 29067109
- TICAM2: ExTRI2 (2 up, 1 down); PMID 25941940, 24357726, 19723087, 33194960
- TIFA (TRAF interacting protein with forkhead associated domain): ExTRI2; PMID 38099344
- TIMD4: ExTRI2 (2 up, 0 down); PMID 32020709
- TIMP1: ExTRI2 (22 up, 2 down); PMID 21098019, 31632276, 37269543, 30243070, 27353028, 30035371, 26824076, 17012236 and 21 more
- TIMP2: ExTRI2 (4 up, 3 down); PMID 19788921, 30129054, 32806646, 25153068, 19187648, 37704831, 25250801, 26261502
- TINF2: ExTRI2 (2 up, 0 down); PMID 21731707
- TIRAP: ExTRI2; PMID 35634951
- TJP1: ExTRI2 (12 up, 7 down); PMID 33324396, 14766535, 29635128, 34572450, 34085161, 34224803, 37614234, 26933138 and 13 more
- TLL1: ExTRI2; PMID 20658214
- TLR1: ExTRI2; PMID 25109895
- TLR10 (toll like receptor 10): ExTRI2 (4 up, 0 down); PMID 21152300, 29428931, 35613551
- TLR2: ExTRI2 (72 up, 4 down); PMID 11254708, 11739511, 35189144, 15670752, 18768838, 18664270, 37863662, 22227093 and 56 more
- TLR3: ExTRI2 (11 up, 3 down); PMID 21498625, 21745758, 21169414, 30341420, 23151948, 28198368, 19723087, 33815939 and 8 more
- TLR4: ExTRI2 (59 up, 6 down); PMID 23041150, 18187173, 22156348, 35216377, 19433076, 27748869, 34582847, 11972630 and 75 more
- TLR5: ExTRI2; PMID 19303953
- TLR7 (toll like receptor 7): ExTRI2 (4 up, 0 down); PMID 19426145, 29872132, 32009304, 16423052, 33577041
- TLR8: ExTRI2; PMID 25919455, 32278547
- TLR9 (toll like receptor 9): ExTRI2 (18 up, 8 down); PMID 31966819, 20980631, 11972630, 15790521, 28288138, 26339055, 25194054, 11947920 and 11 more
- TM7SF2 (transmembrane 7 superfamily member 2): ExTRI2; PMID 23935851
- TMEM52B: ExTRI2; PMID 30987656
- TMEM63C: ExTRI2 (2 up, 0 down); PMID 32750436
- TMEM9B: ExTRI2; PMID 21740549
- TMOD1: ExTRI2 (2 up, 0 down); PMID 25398440
- TMPRSS2: ExTRI2; PMID 35817244
- TMPRSS4: ExTRI2; PMID 29750426
- TMSB4Y: ExTRI2 (3 up, 0 down); PMID 19500569
- TNC: ExTRI2 (9 up, 2 down); PMID 25973315, 34564696, 18061975, 31889095, 20723226, 32416730, 31881378, 23454256 and 3 more
- TNF: ExTRI2, CytReg, GEREDB, NTNU Curated (1149 up, 83 down); PMID 21562054, 7624137, 15470505, 20686703, 17646159, 33673390, 23791757, 18393939 and 1335 more
- TNFAIP1: ExTRI2; PMID 33159672, 17180352
- TNFAIP2: ExTRI2 (6 up, 0 down); PMID 23975427, 34339468, 30145807, 27130431, 16456005
- TNFAIP3: ExTRI2, DoRothEA_A (66 up, 34 down); PMID 28574503, 28842689, 29796309, 15334063, 12813034, 35378311, 27766462, 26940588 and 114 more
- TNFAIP6 (TNF alpha induced protein 6): ExTRI2 (2 up, 0 down); PMID 37201873, 24646687
- TNFAIP8: ExTRI2 (8 up, 0 down); PMID 30647104, 16455304, 23280553, 14872484, 21969086, 11346652, 32976884, 14724590
- TNFRSF10A: ExTRI2 (13 up, 0 down); PMID 25012503, 18421578, 21376459, 16024638, 29432906, 10594023, 11283615, 18947405 and 3 more
- TNFRSF10B: ExTRI2 (35 up, 4 down); PMID 15964798, 16123594, 21376459, 12207174, 17143496, 21270522, 25012503, 21713362 and 21 more
- TNFRSF10C: ExTRI2 (4 up, 0 down); PMID 11350953, 35226068, 12885939, 25808868
- TNFRSF11A: ExTRI2 (2 up, 0 down); PMID 21225243, 36462163
- TNFRSF11B: ExTRI2 (17 up, 3 down); PMID 10811631, 34358809, 17171649, 15013432, 19604388, 18000166, 25263088, 12221085 and 7 more
- TNFRSF12A: ExTRI2 (7 up, 0 down); PMID 17018610, 24337061, 27821799, 36690641, 33269537, 36626628
- TNFRSF13C: ExTRI2 (9 up, 0 down); PMID 21515993, 20230666, 21607696, 21915344, 21744373, 20025535, 23374270, 34159680
- TNFRSF14: ExTRI2 (2 up, 1 down); PMID 30696620, 22948392, 18778787
- TNFRSF18: ExTRI2 (4 up, 0 down); PMID 18832697, 24634496, 10798444
- TNFRSF1A: ExTRI2 (9 up, 3 down); PMID 17627615, 16887827, 35772362, 18398488, 29621649, 29959727, 15647744, 35806134 and 10 more
- TNFRSF1B: ExTRI2 (10 up, 1 down); PMID 22228740, 20511707, 12586626, 21994466, 22833357, 19179628, 33298885, 18192488 and 5 more
- TNFRSF21: ExTRI2 (4 up, 1 down); PMID 21501873, 28743875, 25730901, 11753679
- TNFRSF4: ExTRI2 (5 up, 0 down); PMID 20181891, 17641042, 10861060, 23374270, 24634496, 23791017
- TNFRSF6B: ExTRI2 (9 up, 0 down); PMID 31229617, 19050262, 30587127, 29057478, 19039087
- TNFRSF8: ExTRI2 (4 up, 0 down); PMID 8630409, 38188299, 14579282, 20511710
- TNFRSF9: ExTRI2 (5 up, 0 down); PMID 12706838, 20181891, 25019989, 18276843, 31288851, 28789924
- TNFSF10: ExTRI2 (35 up, 3 down); PMID 11544302, 11553609, 20150555, 35265081, 17892398, 20542572, 20213318, 22197822 and 20 more
- TNFSF11: ExTRI2 (36 up, 1 down); PMID 33114380, 22034096, 30711250, 19728335, 31579816, 26191332, 34358809, 26207027 and 28 more
- TNFSF12: ExTRI2; PMID 16887827, 27441657
- TNFSF13: NTNU Curated (2 up, 0 down); PMID 22296504
- TNFSF13B: ExTRI2, CytReg (24 up, 2 down); PMID 17900530, 23525857, 22015147, 21391737, 21596132, 33123136, 31240234, 26431776 and 16 more
- TNFSF14: ExTRI2; PMID 28024466
- TNFSF15: ExTRI2 (6 up, 1 down); PMID 15702971, 19815424, 19251437, 27492902, 23642711, 19839006, 28187446, 32114412
- TNFSF4: ExTRI2 (3 up, 0 down); PMID 34305908, 26739459, 27492902
- TNIP1 (TNFAIP3 interacting protein 1): ExTRI2 (5 up, 1 down); PMID 30319618, 22001530, 30761389, 23448136, 23228856, 25302363, 19464428, 29776374 and 2 more
- TNIP3: ExTRI2 (4 up, 0 down); PMID 18081698, 19464428, 25302363
- TNPO1: ExTRI2; PMID 15064234
- TP53: ExTRI2, NTNU Curated (81 up, 29 down); PMID 22777360, 8698809, 12091386, 21239614, 27432655, 11783085, 11032029, 22859938 and 90 more
- TP53AIP1: ExTRI2; PMID 20160496
- TP53BP1: ExTRI2; PMID 17039268
- TPO: ExTRI2 (3 up, 0 down); PMID 23064013, 30186235, 29407436
- TPPP3: ExTRI2; PMID 32133213
- TRADD (TNFRSF1A associated via death domain): ExTRI2 (2 up, 1 down); PMID 25123132, 11551959, 33194960
- TRAF1: ExTRI2 (38 up, 2 down); PMID 12676792, 12398896, 15572357, 24600451, 21524353, 14981539, 20141195, 11028545 and 46 more
- TRAF2: ExTRI2 (10 up, 2 down); PMID 28977697, 24428989, 21524353, 25766329, 15041463, 15179368, 18974130, 10891390 and 15 more
- TRAF3IP2: ExTRI2; PMID 12706892, 15851657
- TRAF4: ExTRI2 (4 up, 0 down); PMID 12354113, 18947405
- TRAF5: ExTRI2; PMID 20161788, 15914563, 27182285
- TRAF6: ExTRI2 (10 up, 1 down); PMID 21998133, 34381441, 23794009, 29758494, 32436333, 22972459, 24967703, 18947405 and 15 more
- TRAP1: ExTRI2; PMID 9799101
- TRAPPC4: ExTRI2; PMID 24104608
- TREM1: ExTRI2 (2 up, 0 down); PMID 28303091, 24012964, 33045564, 36160910
- TREX1: ExTRI2; PMID 24598055
- TRIM21: ExTRI2; PMID 28620393
- TRIM37: ExTRI2 (3 up, 0 down); PMID 32916597, 24357726, 35950370
- TRIM38: ExTRI2; PMID 22323536
- TRIM47: ExTRI2; PMID 34433666
- TRIM5: ExTRI2; PMID 18345001
- TRIM52: ExTRI2; PMID 29089476
- TRIM60: ExTRI2; PMID 21205214
- TRIM63: ExTRI2 (15 up, 1 down); PMID 21567392, 28930190, 17131360, 22538866, 35448536, 34816675, 23038752, 24570002 and 11 more
- TRIP10: ExTRI2; PMID 15047827
- TRPA1: ExTRI2 (3 up, 0 down); PMID 36847817, 28240277, 33805042
- TRPC1: ExTRI2 (14 up, 0 down); PMID 28583863, 29150520, 12855710, 16709572, 17289052, 21546578, 19394384
- TRPC5: ExTRI2; PMID 31938299
- TRPC6 (transient receptor potential cation channel subfamily C member 6): ExTRI2 (12 up, 3 down); PMID 23525112, 27960162, 19546355, 28458019, 21220918, 31281825
- TRPM4 (transient receptor potential cation channel subfamily M member 4): ExTRI2; PMID 29617457
- TRPM6: ExTRI2; PMID 27925186
- TRPM7: ExTRI2; PMID 31444399
- TRPV1: ExTRI2 (5 up, 0 down); PMID 30205521, 37269788, 32388008
- TRPV5: ExTRI2 (2 up, 0 down); PMID 30063124
- TSC1: ExTRI2; PMID 35908648
- TSC2 (TSC complex subunit 2): ExTRI2; PMID 21987722
- TSLP: ExTRI2 (79 up, 2 down); PMID 29250125, 21148792, 21463955, 30924922, 17213320, 18832669, 32623837, 30503244 and 59 more
- TSPO: ExTRI2 (3 up, 1 down); PMID 31510070, 29649428
- TTF1: ExTRI2 (2 up, 0 down); PMID 29407436, 30186235
- TWIST1: ExTRI2 (37 up, 1 down); PMID 25368381, 28223364, 22253230, 24011086, 31253871, 34352281, 17403902, 24220622 and 27 more
- TWIST2: ExTRI2; PMID 28270406
- TXK: ExTRI2 (3 up, 0 down); PMID 33989707, 10574981, 33137650
- TXN: ExTRI2 (3 up, 2 down); PMID 10516220, 15581626
- TXNRD2: ExTRI2; PMID 33658823
- TYMP: ExTRI2 (4 up, 0 down); PMID 20214978, 14573775
- TYMS: ExTRI2 (4 up, 0 down); PMID 26850372, 23429291
- TYR: ExTRI2 (2 up, 0 down); PMID 33371432, 10102625
- UACA: ExTRI2 (6 up, 0 down); PMID 28813012, 20702393, 32018260, 24143232
- UBD: ExTRI2 (5 up, 0 down); PMID 31759325, 27354218, 32630199
- UBE2H: ExTRI2 (2 up, 0 down); PMID 12773487
- UCHL1: ExTRI2 (10 up, 7 down); PMID 23567262, 25976522, 21210816, 22726800, 33745956, 31811410, 35048805, 28726275 and 2 more
- UGT1A1: ExTRI2 (3 up, 8 down); PMID 23130636, 34536821, 27060662, 21983082
- UPK1A: ExTRI2; PMID 35264742
- UPK1B: ExTRI2 (3 up, 0 down); PMID 16354592, 15140401
- UPP1: ExTRI2 (5 up, 0 down); PMID 16397116, 20544543
- USF2: NTNU Curated (2 up, 0 down); PMID 20410211
- USP14: ExTRI2 (2 up, 0 down); PMID 30550885, 31676235
- USP16: ExTRI2 (2 up, 0 down); PMID 31888715
- USP24: ExTRI2 (2 up, 0 down); PMID 24286619, 38056575
- USP28: ExTRI2; PMID 38076191
- USP38: ExTRI2; PMID 37953295
- USP46: ExTRI2; PMID 35150316
- USP7 (ubiquitin specific peptidase 7): ExTRI2; PMID 35150316
- USP9X (ubiquitin specific peptidase 9 X-linked): ExTRI2 (2 up, 0 down); PMID 35391932, 31216195
- UST: ExTRI2; PMID 22135748
- UTS2R: ExTRI2; PMID 27600191
- VASP: ExTRI2 (4 up, 0 down); PMID 32860808, 19690214, 22718247
- VCAM1: ExTRI2 (530 up, 16 down); PMID 18155686, 15998244, 11887169, 33245410, 20966071, 10820282, 9468519, 18613029 and 483 more
- VCP: ExTRI2; PMID 26112410
- VEGFA: ExTRI2 (331 up, 26 down); PMID 20073580, 15314185, 19317804, 16684540, 22872788, 14742681, 35982137, 24760075 and 361 more
- VEGFB: ExTRI2; PMID 36184517
- VEGFC: ExTRI2 (36 up, 2 down); PMID 12471041, 27713159, 28188790, 14966375, 29844685, 23784694, 28804546, 26001393 and 24 more
- VEGFD: ExTRI2 (2 up, 0 down); PMID 18951870, 18941249
- VENTX: ExTRI2; PMID 36388981
- VIM: ExTRI2 (22 up, 4 down); PMID 8420985, 27122540, 31100307, 22993319, 31512144, 32000730, 31289505, 28735033 and 20 more
- VNN1: ExTRI2 (2 up, 0 down); PMID 28316092, 21544513, 31323030
- VTCN1 (V-set domain containing T cell activation inhibitor 1): ExTRI2; PMID 29872577
- VTN: ExTRI2; PMID 36634744, 32429996
- VWF: ExTRI2; PMID 27472040, 38203423, 10848823, 29571895
- WDR35: ExTRI2 (4 up, 0 down); PMID 24466034
- WDR6: ExTRI2; PMID 36947051
- WNK1: ExTRI2; PMID 35272484
- WNK2: ExTRI2; PMID 35272484
- WNK4: ExTRI2 (2 up, 0 down); PMID 35272484, 34489970
- WNT1 (Wnt family member 1): ExTRI2 (4 up, 0 down); PMID 18461473, 29065410, 16228287
- WNT10A: ExTRI2 (2 up, 0 down); PMID 22451941, 19619491, 27144394, 11279141
- WNT10B: ExTRI2 (3 up, 0 down); PMID 22451941, 19619491, 17213286, 27144394, 17334647
- WNT2: ExTRI2; PMID 37528793
- WNT3A: ExTRI2; PMID 29065410
- WNT5A: ExTRI2 (22 up, 2 down); PMID 26462870, 29973222, 22485170, 25303486, 21035559, 26624524, 25022753, 16601243 and 10 more
- WNT5B: ExTRI2; PMID 17213286
- WNT6: ExTRI2; PMID 24123681
- WNT7A: ExTRI2; PMID 22677559
- WNT7B (Wnt family member 7B): ExTRI2 (2 up, 0 down); PMID 22677559, 22328140
- XAF1: ExTRI2 (2 up, 0 down); PMID 23103562, 37215993, 20590663

Regulator: RELB (RELB proto-oncogene, NF-kB subunit)
